Pathways that regulate mTORC1 and mTORC2 signaling
mTOR signaling in stem and progenitor cells. Delong Meng, et al. Development. 2018 Jan 1;145(1):dev152595. PMC5825873, F2

Pathways that regulate mTORC1 and mTORC2 signaling. A schematic of a cell showing insulin and EGFR receptors at the plasma membrane, and components of the mTOR signaling pathways located near the lysosome. mTORC1 is controlled by growth factors via the PI3K-AKT and Ras-MAPK pathways. PI3K catalyzes the phosphorylation of PIP2 to PIP3, which in turn recruits PDK1 and AKT, facilitating the phosphorylation of AKT at T308 by PDK1. mTORC2 also phosphorylates AKT at S473. Activated AKT then promotes mTORC1 activity by inhibiting the GAP activity of the TSC, thus activating Rheb, a potent mTORC1 activator. The Ras-MAPK pathway regulates mTORC1 through the Ras-Raf-MEK-ERK signaling cascade. ERK or its downstream substrate RSK inhibits TSC by direct phosphorylation. In addition, mTORC1 is controlled by Wnt signaling (through GSK3), by TNFα (through IKKβ), by hypoxia (through REDD1) and by DNA damage (through p53). Energy stress also regulates mTORC1, acting via LKB1 and AMPK. Positive regulators of mTORC1 or mTORC2 are shown in green and negative regulators in red. AMPK, AMP-activated protein kinase; AKT, RAC-α serine/threonine-protein kinase; EGFR, epidermal growth factor receptor; ERK, extracellular signal-regulated kinase; GAP, GTPase activating protein; Grb2, growth factor receptor-bound protein 2; GSK3, glycogen synthase kinase 3; IKKβ, IκB kinase β; IRS, insulin receptor substrate; LKB1, liver kinase B1; MAPK, mitogen-activated protein kinase; MEK, MAPK/ERK kinase; mTOR, mammalian target of rapamycin or mechanistic target of rapamycin; mTORC1, mTOR complex 1; mTORC2, mTOR complex 2; p53, protein 53; PDK1, 3′-phosphoinositide-dependent kinase 1; PI3K, phosphoinositide 3 kinase; PIP2, phosphatidylinositol (4,5) bisphosphate; PIP3, phosphatidylinositol (3,4,5) trisphosphate; PTEN, phosphatase and tensin homolog; Raf, rapidly accelerated fibrosarcoma; Ras, rat sarcoma; REDD1, DNA damage response 1; Rheb, Ras homolog enriched in brain; RSK, ribosomal S6 kinase; SOS, son of sevenless homolog; TNFα, tumor necrosis factor α; TSC1/2, tuberous sclerosis complex 1/2; Wnt, wingless-type.

Candidate Homo sapiens genes, from OCR of the figure and alias matching: EGFR, PTEN, GRB2, PDK1, RHEB
